Ortholog: transcriptional activator HAC1
KEGG ortholog K16230
Symbol: HAC1

Functional classification
- KEGG Orthology (KO) > Brite Hierarchies > Protein families: genetic information processing > Transcription factors
- Transcription factors > Eukaryotic type > Basic leucine zipper (bZIP) > CREB

Genes in model organisms
- Saccharomyces cerevisiae (budding yeast): HAC1

References
- Mori K et al. Palindrome with spacer of one nucleotide is characteristic of the cis-acting unfolded protein response element in Saccharomyces cerevisiae. J Biol Chem 273:9912-20 (1998) PMID:9545334
- Herzog B et al. Mutual cross talk between the regulators Hac1 of the unfolded protein response and Gcn4 of the general amino acid control of Saccharomyces cerevisiae. Eukaryot Cell 12:1142-54 (2013) doi:10.1128/EC.00123-13
